Air Pollutants (part 70 of 72)
Homo sapiens, Comparative Toxicogenomics Database, MeSH D000393

- [Air Pollutants results in increased abundance of Particulate Matter] which results in decreased expression of ZSCAN16-AS1 mRNA (PMID 38156290)
- [Air Pollutants results in increased abundance of [Acrolein co-treated with methacrylaldehyde co-treated with alpha-pinene co-treated with Ozone]] which results in increased oxidation of ZSCAN18 mRNA (PMID 32699268)
- [Air Pollutants results in increased abundance of Particulate Matter] which results in decreased expression of ZSCAN26 mRNA (PMID 37586242)
- [Air Pollutants results in increased abundance of [Acrolein co-treated with methacrylaldehyde co-treated with alpha-pinene co-treated with Ozone]] which results in increased expression of and results in increased oxidation of ZSCAN29 mRNA (PMID 32699268)
- [Air Pollutants results in increased abundance of Ozone] which affects the expression of ZSCAN29 mRNA (PMID 35430440)
- [Air Pollutants results in increased abundance of Particulate Matter] which results in increased expression of ZSCAN29 mRNA (PMID 38156290)
- [Air Pollutants results in increased abundance of Particulate Matter analog] which results in decreased expression of ZSCAN31 mRNA (PMID 38156290)
- [Air Pollutants results in increased abundance of Particulate Matter] which results in decreased expression of ZSCAN31 mRNA (PMID 38156290)
- [Air Pollutants results in increased abundance of Ozone] which affects the expression of ZSCAN32 mRNA (PMID 35430440)
- [Air Pollutants results in increased abundance of Particulate Matter] which results in decreased expression of ZSWIM6 mRNA (PMID 37586242)
- [Air Pollutants results in increased abundance of Ozone] which affects the expression of ZSWIM8 mRNA (PMID 35430440)
- [Air Pollutants results in increased abundance of Particulate Matter] which results in increased expression of ZSWIM8 mRNA (PMID 37586242)
- [Air Pollutants results in increased abundance of Particulate Matter] which results in decreased expression of ZUP1 mRNA (PMID 37586242)
- [Air Pollutants results in increased abundance of Particulate Matter] which results in decreased expression of ZW10 mRNA (PMID 37586242)
- [Air Pollutants results in increased abundance of Particulate Matter] which results in decreased expression of ZWILCH mRNA (PMID 37586242)
- [Air Pollutants results in increased abundance of Particulate Matter] which results in decreased expression of ZWINT mRNA (PMID 37586242)
- [Air Pollutants results in increased abundance of Particulate Matter] which results in decreased expression of ZXDA mRNA (PMID 37586242)
- [Air Pollutants results in increased abundance of Particulate Matter] which results in increased expression of ZXDA mRNA (PMID 38156290)
- [Air Pollutants results in increased abundance of Particulate Matter] which results in increased expression of ZXDB mRNA (PMID 38156290)
- [Air Pollutants results in increased abundance of [Acrolein co-treated with methacrylaldehyde co-treated with alpha-pinene co-treated with Ozone]] which results in decreased expression of ZXDC mRNA (PMID 32699268)
- [Air Pollutants results in increased abundance of Ozone] which affects the expression of ZXDC mRNA (PMID 35430440)
- [Air Pollutants results in increased abundance of Particulate Matter] which results in decreased expression of ZYG11B mRNA (PMID 37586242)
- [Air Pollutants results in increased abundance of Particulate Matter analog] which results in decreased expression of ZYX mRNA (PMID 38156290)
- [Air Pollutants results in increased abundance of Particulate Matter] which results in increased expression of ZYX mRNA (PMID 37586242)
- [Air Pollutants results in increased abundance of Ozone] which affects the expression of ZZEF1 mRNA (PMID 35430440)
- [Air Pollutants results in increased abundance of Particulate Matter] which results in decreased expression of ZZZ3 mRNA (PMID 37586242)
- [Smoke results in increased abundance of Air Pollutants] which results in decreased expression of ZZZ3 mRNA (PMID 38245732)

Effects on cell and tissue processes:
- [Air Pollutants results in increased abundance of Particulate Matter] which results in decreased aerobic respiration, in Bronchi, Epithelial Cells, Cell Line, Mitochondria (PMID 30278417)
- [Air Pollutants results in increased abundance of Particulate Matter] which results in decreased aerobic respiration, in Bronchi, Epithelial Cells, Cells, Cultured, Mitochondria (PMID 30278417)
- [[Vehicle Emissions results in increased abundance of Air Pollutants] which affects amino acid metabolic process] which results in decreased abundance of Cysteine, in Plasma (PMID 38136241)
- Air Pollutants analog results in increased apoptotic process, in A549 Cells (PMID 23943255)
- [Air Pollutants results in increased abundance of Particulate Matter] inhibits the reaction [Calcimycin results in increased apoptotic process], in Bronchi, Epithelial Cells, Cell Line (PMID 26419736)
- [Air Pollutants results in increased abundance of Particulate Matter] inhibits the reaction [Staurosporine results in increased apoptotic process], in Bronchi, Epithelial Cells, Cell Line (PMID 26419736)
- [[Air Pollutants results in increased abundance of Particulate Matter] which co-treated with N-(N-(3,5-difluorophenacetyl)alanyl)phenylglycine tert-butyl ester] results in increased apoptotic process, in THP-1 Cells, Foam Cells (PMID 39671242)
- [Air Pollutants results in increased abundance of Particulate Matter] which results in decreased apoptotic process, in Bronchi, Epithelial Cells, Cell Line, Transformed (PMID 38156290)
- [Air Pollutants results in increased abundance of Particulate Matter] which results in increased apoptotic process, in THP-1 Cells, Foam Cells (PMID 39671242)
- [[Air Pollutants results in increased abundance of Particulate Matter] which results in increased modulation by virus of host process] which results in increased apoptotic process, in A549 Cells (PMID 31669364)
- Glutathione promotes the reaction [[Air Pollutants results in increased abundance of Particulate Matter] inhibits the reaction [Calcimycin results in increased apoptotic process]], in Bronchi, Epithelial Cells, Cell Line (PMID 26419736)
- ITGB4 inhibits the reaction [[Air Pollutants results in increased abundance of Ozone] which results in increased apoptotic process], in Bronchi, Epithelial Cells, Cell Line (PMID 20510671)
- manganese(III)-tetrakis(4-benzoic acid)porphyrin promotes the reaction [[Air Pollutants results in increased abundance of Particulate Matter] inhibits the reaction [Calcimycin results in increased apoptotic process]], in Bronchi, Epithelial Cells, Cell Line (PMID 26419736)
- NFE2L2 protein affects the reaction [[Air Pollutants results in increased abundance of Particulate Matter] inhibits the reaction [Calcimycin results in increased apoptotic process]], in Bronchi, Epithelial Cells, Cell Line (PMID 26419736)
- [[Air Pollutants results in increased abundance of [Particulate Matter co-treated with Nitrogen Dioxide]] which affects arginine metabolic process] which affects the abundance of Arginine, in Serum (PMID 35091019)
- [Air Pollutants results in increased abundance of Particulate Matter] which affects artery vasodilation involved in baroreceptor response to increased systemic arterial blood pressure, in Brachial Artery, Endothelial Cells (PMID 32410621)
- [[Air Pollutants results in increased abundance of [Particulate Matter co-treated with Nitrogen Dioxide]] which affects aspartate metabolic process] which affects the abundance of Aspartic Acid, in Serum (PMID 35091019)
- [Air Pollutants results in increased abundance of Particulate Matter] which results in decreased ATP biosynthetic process, in Bronchi, Epithelial Cells, Cell Line, Mitochondria (PMID 30278417)
- [Air Pollutants results in increased abundance of Particulate Matter] which results in decreased ATP biosynthetic process, in Bronchi, Epithelial Cells, Cells, Cultured, Mitochondria (PMID 30278417)
- [Air Pollutants results in increased abundance of Particulate Matter] which affects ATP metabolic process, in Olfactory Mucosa, Cells, Cultured (PMID 32487172)
- [[Air Pollutants results in increased abundance of Particulate Matter] which affects ATP metabolic process] which results in decreased abundance of Adenosine Triphosphate, in Olfactory Mucosa, Cells, Cultured (PMID 32487172)
- [Air Pollutants results in increased abundance of Nitrogen Dioxide] which affects B cell homeostasis, in B-Lymphocyte Subsets (PMID 33603036)
- [[Air Pollutants results in increased abundance of [Particulate Matter co-treated with Nitrogen Dioxide]] which affects beta-alanine metabolic process] which affects the abundance of Carnosine, in Serum (PMID 35091019)
- [[Air Pollutants results in increased abundance of [Particulate Matter co-treated with Nitrogen Dioxide]] which affects beta-alanine metabolic process] which affects the abundance of Uracil, in Serum (PMID 35091019)
- [Air Pollutants results in increased abundance of Particulate Matter] which results in increased beta-galactosidase activity, in A549 Cells (PMID 25847963)
- [[Air Pollutants results in increased abundance of Particulate Matter] which results in increased cellular senescence] which results in increased beta-galactosidase activity, in A549 Cells (PMID 25847963)
- [Air Pollutants results in increased abundance of Particulate Matter] which results in decreased biosynthetic process of antibacterial peptides active against Gram-positive bacteria, in A549 Cells (PMID 25847963)
- [[Air Pollutants results in increased abundance of Particulate Matter] which results in decreased biosynthetic process of antibacterial peptides active against Gram-positive bacteria] which results in decreased expression of DEFB103B mRNA, in A549 Cells (PMID 25847963)
- [[Air Pollutants results in increased abundance of Particulate Matter] which results in decreased biosynthetic process of antibacterial peptides active against Gram-positive bacteria] which results in decreased expression of DEFB4A mRNA, in A549 Cells (PMID 25847963)
- [[Air Pollutants results in increased abundance of Particulate Matter] which results in decreased biosynthetic process of antibacterial peptides active against Gram-positive bacteria] which results in decreased secretion of DEFB103B protein, in A549 Cells (PMID 25847963)
- [[Air Pollutants results in increased abundance of Particulate Matter] which results in decreased biosynthetic process of antibacterial peptides active against Gram-positive bacteria] which results in decreased secretion of DEFB4A protein, in A549 Cells (PMID 25847963)
- Air Pollutants results in increased blood coagulation, fibrin clot formation, in Coronary Vessels, Endothelial Cells (PMID 24752501)
- F3 protein promotes the reaction [Air Pollutants results in increased blood coagulation, fibrin clot formation], in Coronary Vessels, Endothelial Cells (PMID 24752501)
- [Air Pollutants results in increased abundance of Particulate Matter] which affects blood vessel development, in Carotid Arteries, Tunica Intima, Tunica Media (PMID 26142402)
- [Air Pollutants results in increased abundance of Particulate Matter] which results in increased cell death, in Leukocytes, Mononuclear (PMID 38698414)
- [Air Pollutants results in increased abundance of [Benzo(a)pyrene co-treated with ceric oxide]] which results in decreased cellular metabolic process, in Trophoblasts, Cells, Cultured (PMID 36982514)
- [Air Pollutants results in increased abundance of ceric oxide] which results in decreased cellular metabolic process, in Trophoblasts, Cells, Cultured (PMID 36982514)
- [Air Pollutants results in increased abundance of Particulate Matter analog] which affects cellular metabolic process, in Bronchi, Epithelial Cells, Cell Line, Transformed (PMID 38156290)
- [Air Pollutants results in increased abundance of Particulate Matter] which results in decreased cellular metabolic process, in Turbinates, Fibroblasts, Cells, Cultured (PMID 30758914)
- [Air Pollutants results in increased abundance of Particulate Matter] which results in decreased cellular metabolic process, in Bronchi, Epithelial Cells, Cell Line (PMID 26382838, 29753072)
- [Air Pollutants results in increased abundance of Particulate Matter] which results in decreased cellular metabolic process, in Keratinocytes, Cells, Cultured (PMID 29731195)
- [Air Pollutants results in increased abundance of Particulate Matter] which results in decreased cellular metabolic process, in A549 Cells (PMID 25847963, 31669364, 33007542)
- [Air Pollutants results in increased abundance of Particulate Matter] which results in decreased cellular metabolic process, in Bronchi, Epithelial Cells, Cell Line, Transformed, Mitochondria (PMID 25460656)
- [Air Pollutants results in increased abundance of Particulate Matter] which results in decreased cellular metabolic process, in Olfactory Mucosa, Cells, Cultured (PMID 32487172)
- [Air Pollutants results in increased abundance of Particulate Matter] which results in decreased cellular metabolic process, in Bronchi, Epithelial Cells, Cell Line, Transformed (PMID 38156290)
- [[Air Pollutants results in increased abundance of Particulate Matter] which results in increased modulation by virus of host process] which results in decreased cellular metabolic process, in A549 Cells (PMID 31669364)
- [Cadmium Chloride results in increased abundance of Cadmium] affects the reaction [[Air Pollutants results in increased abundance of Particulate Matter analog] which affects cellular metabolic process], in Bronchi, Epithelial Cells, Cell Line, Transformed (PMID 38156290)
- [Cadmium Chloride results in increased abundance of Cadmium] inhibits the reaction [[Air Pollutants results in increased abundance of Particulate Matter] which results in decreased cellular metabolic process], in Bronchi, Epithelial Cells, Cell Line, Transformed (PMID 38156290)
- dorsomorphin promotes the reaction [[Air Pollutants results in increased abundance of Particulate Matter] which results in decreased cellular metabolic process], in Bronchi, Epithelial Cells, Cell Line (PMID 29753072)
- NPTX1 protein affects the reaction [[Air Pollutants results in increased abundance of Particulate Matter] which results in decreased cellular metabolic process], in Olfactory Mucosa, Cells, Cultured (PMID 32487172)
- [PRKAA2 protein affects the susceptibility to [Air Pollutants results in increased abundance of Particulate Matter]] which affects cellular metabolic process, in Bronchi, Epithelial Cells, Cell Line (PMID 29753072)
- Thioctic Acid inhibits the reaction [[Air Pollutants results in increased abundance of Particulate Matter] which results in decreased cellular metabolic process], in Turbinates, Fibroblasts, Cells, Cultured (PMID 30758914)
- [[Vehicle Emissions results in increased abundance of Air Pollutants] which affects cellular metabolic process] which affects the abundance of 13-hydroperoxy-9,11-octadecadienoic acid, in Lung (PMID 37141245)
- [[Vehicle Emissions results in increased abundance of Air Pollutants] which affects cellular metabolic process] which affects the abundance of 13-hydroxy-9,11-octadecadienoic acid, in Lung (PMID 37141245)
- [[Vehicle Emissions results in increased abundance of Air Pollutants] which affects cellular metabolic process] which affects the abundance of Alanine, in Lung (PMID 37141245)
- [[Vehicle Emissions results in increased abundance of Air Pollutants] which affects cellular metabolic process] which affects the abundance of Arginine, in Lung (PMID 37141245)
- [[Vehicle Emissions results in increased abundance of Air Pollutants] which affects cellular metabolic process] which affects the abundance of Citrulline, in Lung (PMID 37141245)
- [[Vehicle Emissions results in increased abundance of Air Pollutants] which affects cellular metabolic process] which affects the abundance of fumaric acid, in Lung (PMID 37141245)
- [[Vehicle Emissions results in increased abundance of Air Pollutants] which affects cellular metabolic process] which affects the abundance of gamma-Linolenic Acid, in Lung (PMID 37141245)
- [[Vehicle Emissions results in increased abundance of Air Pollutants] which affects cellular metabolic process] which affects the abundance of Glucose, in Lung (PMID 37141245)
- [[Vehicle Emissions results in increased abundance of Air Pollutants] which affects cellular metabolic process] which affects the abundance of Glutathione, in Lung (PMID 37141245)
- [[Vehicle Emissions results in increased abundance of Air Pollutants] which affects cellular metabolic process] which affects the abundance of Hypoxanthine, in Lung (PMID 37141245)
- [[Vehicle Emissions results in increased abundance of Air Pollutants] which affects cellular metabolic process] which affects the abundance of Lactic Acid, in Lung (PMID 37141245)
- [[Vehicle Emissions results in increased abundance of Air Pollutants] which affects cellular metabolic process] which affects the abundance of Leukotriene B4, in Lung (PMID 37141245)
- [[Vehicle Emissions results in increased abundance of Air Pollutants] which affects cellular metabolic process] which affects the abundance of Linoleic Acid, in Lung (PMID 37141245)
- [[Vehicle Emissions results in increased abundance of Air Pollutants] which affects cellular metabolic process] which affects the abundance of Lysine, in Lung (PMID 37141245)
- [[Vehicle Emissions results in increased abundance of Air Pollutants] which affects cellular metabolic process] which affects the abundance of Methionine, in Lung (PMID 37141245)
- [[Vehicle Emissions results in increased abundance of Air Pollutants] which affects cellular metabolic process] which affects the abundance of Phenylalanine, in Lung (PMID 37141245)
- [[Vehicle Emissions results in increased abundance of Air Pollutants] which affects cellular metabolic process] which affects the abundance of Pyrrolidonecarboxylic Acid, in Lung (PMID 37141245)
- [[Vehicle Emissions results in increased abundance of Air Pollutants] which affects cellular metabolic process] which affects the abundance of Pyruvic Acid, in Lung (PMID 37141245)
- [[Vehicle Emissions results in increased abundance of Air Pollutants] which affects cellular metabolic process] which affects the abundance of Serine, in Lung (PMID 37141245)
- [[Vehicle Emissions results in increased abundance of Air Pollutants] which affects cellular metabolic process] which affects the abundance of Succinic Acid, in Lung (PMID 37141245)
- [[Vehicle Emissions results in increased abundance of Air Pollutants] which affects cellular metabolic process] which affects the abundance of Uric Acid, in Lung (PMID 37141245)
- [Air Pollutants results in increased abundance of Particulate Matter] which results in decreased cellular respiration, in Olfactory Mucosa, Cells, Cultured (PMID 32487172)
- Air Pollutants affects cellular response to DNA damage stimulus, in Cells (PMID 20056580)
- Air Pollutants results in increased cellular response to DNA damage stimulus, in Lung, Epithelial Cells, Cell Line (PMID 24114850)
- [[[Vehicle Emissions results in increased abundance of Air Pollutants] which results in increased abundance of Carbon Monoxide] which results in increased cellular response to oxidative stress] which results in increased abundance of 8-epi-prostaglandin F2alpha, in Lung (PMID 37141245)
- [[[Vehicle Emissions results in increased abundance of Air Pollutants] which results in increased abundance of Nitrogen Dioxide] which results in increased cellular response to oxidative stress] which results in increased abundance of 8-epi-prostaglandin F2alpha, in Lung (PMID 37141245)
- [[[Vehicle Emissions results in increased abundance of Air Pollutants] which results in increased abundance of Particulate Matter] which results in increased cellular response to oxidative stress] which results in increased abundance of 8-epi-prostaglandin F2alpha, in Lung (PMID 37141245)
- [[[Vehicle Emissions results in increased abundance of Air Pollutants] which results in increased abundance of Soot] which results in increased cellular response to oxidative stress] which results in increased abundance of 8-epi-prostaglandin F2alpha, in Lung (PMID 37141245)
- [Air Pollutants results in increased abundance of Particulate Matter] which results in increased cellular senescence, in A549 Cells (PMID 25847963)
- [Air Pollutants results in increased abundance of [Acrolein co-treated with methacrylaldehyde co-treated with alpha-pinene co-treated with Ozone]] which affects cholesterol metabolic process, in Lung, Cell Line (PMID 32699268)
- [[Air Pollutants results in increased abundance of [Acrolein co-treated with methacrylaldehyde co-treated with alpha-pinene co-treated with Ozone]] which affects cholesterol metabolic process] which results in decreased abundance of Cholesterol, in Lung, Cell Line (PMID 32699268)
- AGO1 gene SNP affects the reaction [[Air Pollutants results in increased abundance of Soot] which results in decreased cognition], in Brain (PMID 26724585)
- Air Pollutants results in decreased cognition, in Brain (PMID 18941584, 20019914, 26080420)
- [Air Pollutants results in increased abundance of Carbon Monoxide] which results in decreased cognition, in Brain (PMID 33882496)
- [Air Pollutants results in increased abundance of Nitrogen Dioxide] which results in decreased cognition (PMID 28921105)
- [Air Pollutants results in increased abundance of Nitrogen Dioxide] which results in decreased cognition, in Brain (PMID 32269113, 33882496)
- [Air Pollutants results in increased abundance of Particulate Matter] which results in decreased cognition, in Brain (PMID 32269113, 33882496)
- [Air Pollutants results in increased abundance of Particulate Matter] which results in decreased cognition (PMID 36913239)
- [Air Pollutants results in increased abundance of Sulfur Dioxide] which results in decreased cognition, in Brain (PMID 33882496)
- GEMIN4 gene SNP affects the reaction [[Air Pollutants results in increased abundance of Soot] which results in decreased cognition], in Brain (PMID 26724585)
- XPO5 gene SNP affects the reaction [[Air Pollutants results in increased abundance of Soot] which results in decreased cognition], in Brain (PMID 26724585)
- Air Pollutants results in increased cytokine production involved in inflammatory response, in Blood (PMID 34014775)
- [Air Pollutants results in increased abundance of Particulate Matter] which results in decreased defense response to Gram-positive bacterium, in A549 Cells (PMID 25847963)
- [[Air Pollutants results in increased abundance of Particulate Matter] which results in decreased defense response to Gram-positive bacterium] which affects the expression of CXCL8 mRNA, in A549 Cells (PMID 25847963)
- [[Air Pollutants results in increased abundance of Particulate Matter] which results in decreased defense response to Gram-positive bacterium] which results in increased expression of CCL2 mRNA, in A549 Cells (PMID 25847963)
- [[Air Pollutants results in increased abundance of Particulate Matter] which results in decreased defense response to Gram-positive bacterium] which results in increased secretion of CCL2 protein, in A549 Cells (PMID 25847963)
- [[Air Pollutants results in increased abundance of Particulate Matter] which results in decreased defense response to Gram-positive bacterium] which results in increased secretion of CXCL8 protein, in A549 Cells (PMID 25847963)
- [Air Pollutants results in increased abundance of Particulate Matter] which results in increased detection of oxidative stress, in Olfactory Mucosa, Cells, Cultured (PMID 32487172)
- [[Air Pollutants results in increased abundance of Particulate Matter] which results in increased detection of oxidative stress] which results in increased abundance of 5-(6'-triphenylphosphoniumhexyl)-5,6-dihydro-6-phenyl-3,8-phenanthridinediammine, in Olfactory Mucosa, Cells, Cultured, Mitochondria (PMID 32487172)
- [[Air Pollutants results in increased abundance of Particulate Matter] which results in increased detection of oxidative stress] which results in increased abundance of Reactive Oxygen Species, in Olfactory Mucosa, Cells, Cultured, Intracellular Space (PMID 32487172)
- NPTX1 protein affects the reaction [[[Air Pollutants results in increased abundance of Particulate Matter] which results in increased detection of oxidative stress] which results in increased abundance of 5-(6'-triphenylphosphoniumhexyl)-5,6-dihydro-6-phenyl-3,8-phenanthridinediammine], in Olfactory Mucosa, Cells, Cultured, Mitochondria (PMID 32487172)
- Air Pollutants affects DNA methylation, in Semen, Spermatozoa (PMID 38103775)
- Air Pollutants results in decreased DNA methylation, in Blood (PMID 27219456)
- [Air Pollutants results in increased abundance of Nitrogen Dioxide] which affects DNA methylation (PMID 31387022)
- [Air Pollutants results in increased abundance of Ozone] which results in increased DNA methylation, in Blood (PMID 27219456)
- [Air Pollutants results in increased abundance of Particulate Matter] which affects DNA methylation (PMID 31387022)
- [Air Pollutants results in increased abundance of Particulate Matter] which results in increased DNA methylation, in Brain (PMID 38345197)
- Air Pollutants affects DNA methylation on cytosine within a CG sequence, in Mouth Mucosa, Cells (PMID 22591701)
- Air Pollutants affects DNA methylation on cytosine within a CG sequence, in Monocytes (PMID 27903268)
- Air Pollutants affects DNA methylation on cytosine within a CG sequence, in Nose, Epithelium (PMID 33872926)
- Air Pollutants affects DNA methylation on cytosine within a CG sequence, in Blood Cells (PMID 35163587)
- Air Pollutants results in decreased DNA methylation on cytosine within a CG sequence, in Blood, Leukocytes (PMID 25769179)
- [Air Pollutants results in increased abundance of Nitrogen Dioxide] which affects DNA methylation on cytosine within a CG sequence, in Fetal Blood (PMID 27448387)
- [Air Pollutants results in increased abundance of Nitrogen Dioxide] which affects DNA methylation on cytosine within a CG sequence, in Placenta (PMID 38723642)
- [Air Pollutants results in increased abundance of Nitrogen Dioxide] which results in increased DNA methylation on cytosine within a CG sequence, in Placenta (PMID 29935799)
- [Air Pollutants results in increased abundance of Nitrogen Oxides] which affects DNA methylation on cytosine within a CG sequence, in Placenta (PMID 34941772)
- [Air Pollutants results in increased abundance of Ozone] which affects DNA methylation on cytosine within a CG sequence, in Fetal Blood (PMID 35835166)
- [Air Pollutants results in increased abundance of Particulate Matter] which affects DNA methylation on cytosine within a CG sequence, in Monocytes (PMID 27903268)
- [Air Pollutants results in increased abundance of Particulate Matter] which affects DNA methylation on cytosine within a CG sequence, in Blood Cells (PMID 30055357)
- [Air Pollutants results in increased abundance of Particulate Matter] which affects DNA methylation on cytosine within a CG sequence, in Fetal Blood (PMID 35835166)
- [Air Pollutants results in increased abundance of Particulate Matter] which affects DNA methylation on cytosine within a CG sequence, in Placenta (PMID 38723642)
- [[Air Pollutants results in increased abundance of Particulate Matter] which affects DNA methylation on cytosine within a CG sequence] which affects epigenetic regulation of gene expression, in Nasal Cavity (PMID 37343754)
- [[Air Pollutants results in increased abundance of Particulate Matter] which affects DNA methylation on cytosine within a CG sequence] which affects the methylation of H19 gene, in Fetal Blood (PMID 33287817)
- [[Air Pollutants results in increased abundance of Particulate Matter] which affects DNA methylation on cytosine within a CG sequence] which affects the methylation of IGF2 gene, in Fetal Blood (PMID 33287817)
- [Air Pollutants results in increased abundance of Particulate Matter] which results in increased DNA methylation on cytosine within a CG sequence, in Placenta (PMID 29935799)
- Air Pollutants results in increased DNA methylation on cytosine within a CG sequence, in T-Lymphocytes (PMID 23009259)
- [[Vehicle Emissions results in increased abundance of Air Pollutants] which results in increased abundance of Nitrogen Dioxide] which affects DNA methylation on cytosine within a CG sequence, in Fetal Blood (PMID 38573328)
- Air Pollutants affects eosinophil homeostasis, in Eosinophils (PMID 24899876)
- [Air Pollutants results in increased abundance of Ozone] which results in increased epithelial to mesenchymal transition, in Bronchi, Epithelial Cells (PMID 29791759)
- CTNNAL1 protein inhibits the reaction [[Air Pollutants results in increased abundance of Ozone] which results in increased epithelial to mesenchymal transition], in Bronchi, Epithelial Cells (PMID 29791759)
- Air Pollutants results in increased extracellular vesicle, in Skin, Epidermis (PMID 34044057)
- [Vehicle Emissions results in increased abundance of Air Pollutants] which results in increased fatty acid catabolic process, in Serum (PMID 31238265)
- [[Vehicle Emissions results in increased abundance of Air Pollutants] which affects fatty acid metabolic process] which affects the abundance of Fatty Acids, in Plasma (PMID 38136241)
- [[Vehicle Emissions results in increased abundance of Air Pollutants] which affects fatty acid metabolic process] which results in decreased abundance of Isobutyrates, in Plasma (PMID 38136241)
- [Air Pollutants results in increased abundance of Nitrogen Oxides] which affects female pregnancy, in Placenta (PMID 34941772)
- [Air Pollutants results in increased abundance of [Acrolein co-treated with methacrylaldehyde co-treated with alpha-pinene co-treated with Ozone]] which affects filamentous actin, in Lung, Cell Line (PMID 32699268)
